Organism: Bos taurus
Type: enzyme
EC: 6.2.1.4, 6.2.1.-
General function: Energy production and conversion
Specific function: GTP-specific succinyl-CoA synthetase functions in the citric acid cycle (TCA), coupling the hydrolysis of succinyl-CoA to the synthesis of GTP and thus represents the only step of substrate-level phosphorylation in the TCA. The beta subunit provides nucleotide specificity of the enzyme and binds the substrate succinate, while the binding sites for coenzyme A and phosphate are found in the alpha subunit.

Associated metabolites
Succinic acid; Succinyl-CoA

Pathways
Carbohydrate metabolism; Citric Acid Cycle (SMP0087163); Succinate from succinyl-CoA (ligase route): step 1/1; Tricarboxylic acid cycle; Warburg Effect (SMP0087270)

Protein: Succinyl-CoA ligase [GDP-forming] subunit beta, mitochondrial (gene SUCLG2, UniProt Q3MHX5, BMDBP00627)